An enzyme

[Reaction]
* 3-chloro-D-alanine + H2O = pyruvate + chloride + NH3 (overall reaction)
* (1a) 3-chloro-D-alanine = chloride + 2-aminoprop-2-enoate
* (1b) 2-aminoprop-2-enoate = 2-iminopropanoate (spontaneous)
* (1c) 2-iminopropanoate + H2O = pyruvate + NH3 (spontaneous)

[Reactions in KEGG]
* 3-Chloro-D-alanine + H2O <=> Pyruvate + Hydrochloric acid + Ammonia (R01031)

[Substrates]
* 3-chloro-D-alanine; H2O; 2-aminoprop-2-enoate; 2-iminopropanoate

[Products]
* pyruvate; chloride; NH3; 2-aminoprop-2-enoate; 2-iminopropanoate

The enzyme described above: 3-chloro-D-alanine dehydrochlorinase
EC 4.5.1.2
Class: Lyases > Carbon-halide lyases > Carbon-halide lyases (only sub-subclass identified to date)
Systematic name: 3-chloro-D-alanine chloride-lyase (deaminating; pyruvate-forming)
Also called: beta-chloro-D-alanine dehydrochlorinase; 3-chloro-D-alanine chloride-lyase (deaminating)

[Comment]
* A pyridoxal-phosphate protein. The enzyme cleaves a carbon-chlorine bond, releasing a chloride and an unstable enamine product that tautomerizes to an imine form, which undergoes a hydrolytic deamination to form pyruvate and ammonia. The latter reaction, which can occur spontaneously, can also be catalysed by EC 3.5.99.10, 2-iminobutanoate/2-iminopropanoate deaminase. The enzyme's activity can also result in beta-replacement reactions, e.g. in the presence of hydrogen sulfide it can convert 3-chloro-D-alanine into D-cysteine and chloride.

[History]
* EC 4.5.1.2 created 1984

[References]
* Nagasawa T et al. Physiological comparison of D-cysteine desulfhydrase of Escherichia coli with 3-chloro-D-alanine dehydrochlorinase of Pseudomonas putida CR 1-1. Arch Microbiol 149:413-6 (1988) PMID:3132906
* Yamada H et al. Synthesis of D-cysteine from 3-chloro-D-alanine and hydrogen sulfide by 3-chloro-D-alanine hydrogen chloride-lyase (deaminating) of Pseudomonas putida. Biochem Biophys Res Commun 100:1104-10 (1981) PMID:6791643
